A biochemical reaction

## Equation
6-Thioguanosine monophosphate + S-Adenosyl-L-methionine <=> 6-Methylthioguanosine monophosphate + S-Adenosyl-L-homocysteine

## Compounds
S-Adenosyl-L-methionine (C00019, C15H22N6O5S)
S-Adenosyl-L-homocysteine (C00021, C14H20N6O5S)
6-Thioguanosine monophosphate (C16619, C10H14N5O7PS)
6-Methylthioguanosine monophosphate (C16620, C11H16N5O7PS)

## Substrate-product pairs
S-Adenosyl-L-methionine / S-Adenosyl-L-homocysteine (RC00003)
6-Thioguanosine monophosphate / 6-Methylthioguanosine monophosphate (RC02277)

## Pathways
Drug metabolism - other enzymes (map00983)

Name of this reaction: S-adenosyl-L-methionine:6-thioguanosine monophosphate S-methyltransferase
KEGG reaction R08246

## Enzymes
thiopurine S-methyltransferase (EC 2.1.1.67)

## Orthologs
thiopurine S-methyltransferase (TPMT, tpmT, K00569): human TPMT
